Reaction: O2 + 3-(3,4-Dihydroxyphenyl)pyruvate <-> CO2 + 3,4-Dihydroxyphenylacetate (SABIO-RK)

Mus musculus: 4-hydroxyphenylpyruvate dioxygenase (EC 1.13.11.27), Hpd (P49429). Source: Assay, properties and tissue distribution of p-hydroxyphenylpyruvate hydroxylase (PMID 4627454).
  - 3-(3,4-Dihydroxyphenyl)pyruvate + O2 => 3,4-Dihydroxyphenylacetate + CO2; tissue liver; rate law Michaelis-Menten; pH 7.3, 37 °C; Km(3-(3,4-Dihydroxyphenyl)pyruvate) 5e-05 M